Kdm6b mouse PMID:28188179
Organism: Mus musculus
Type: Gene Ontology causal activity model
Gene products: Kdm6b

Activities:
1. activity of Kdm6b [PMID 28188179]
   is causally upstream of embryonic skeletal system development [PMID 28188179]

2. activity of Kdm6b [PMID 28188179]
   is causally upstream of gene expression [PMID 28188179]

3. activity of Kdm6b [PMID 28188179]
   is causally upstream of embryonic pattern specification [PMID 28188179]

4. histone H3 methyltransferase activity, enabled by Kdm6b [PMID 28188179]